Suggested model for modulation of Wnt pathway by OCC-1 splice variants
Alternative splicing of the OCC-1 gene generates three splice variants and a novel exonic microRNA, which regulate the Wnt signaling pathway. Hadi Najafi, et al. RNA. 2017 Jan;23(1):70-85. PMC5159651, FIGURE 7

Suggested model for modulation of Wnt pathway by OCC-1 splice variants. An elaborated Wnt signaling model is suggested based on the literature and the current results, which incorporates the OCC-1 gene in this pathway. The OCC-1A/B activator peptide and OCC-1-originated miR-ex1 both result in up-regulation of the Wnt signaling pathway in this model. Attenuation of the Wnt signaling pathway is also attributed to the noncoding RNA function of the OCC-1 gene. The latter function is suggested to be exerted through suppression of the OCC-1 neighboring gene (APPL2) at the transcriptional level. The findings of this study are shown as red lines, and black lines denote the previously known interactions.

Text mining of the figure suggests these Homo sapiens genes: APC, APPL2, APC2, CTNNB1
